Reaction: Neoabietadiene <=> Neoabietinol
KEGG reaction R06353

Equation:
Neoabietadiene <=> Neoabietinol

Compounds:
- Neoabietadiene (C11880, C20H32)
- Neoabietinol (C11884, C20H32O)

Substrate-product pairs:
- Neoabietadiene / Neoabietinol (RC00257)

Pathways:
- Diterpenoid biosynthesis (map00904)
- Biosynthesis of secondary metabolites (map01110)

Enzymes:
- (EC 1.14.13.-)

Comment:
- incomplete reaction
